Relations of Homo sapiens MIR649 in Comparative Toxicogenomics Database, through Pathway Commons

MIR649 is affected by Silver [PMID 26551752].